Reaction: NADP+ + 5,10-Methylenetetrahydrofolate <-> H+ + NADPH + 5,10-Methenyltetrahydrofolate (SABIO-RK)

Escherichia coli: methylenetetrahydrofolate dehydrogenase (NADP+) (EC 1.5.1.5), folD (P24186). Source: Purification, characterization, cloning, and amino acid sequence of the bifunctional enzyme 5,10-methylenetetrahydrofolate dehydrogenase/5,10-methenyltetrahydrofolate cyclohydrolase from Escherichia coli (PMID 1748668).
  5,10-Methylenetetrahydrofolate + NADP+ => NADPH + H+ + 5,10-Methenyltetrahydrofolate; pH 8.6, 37 °C; Km(NADP+) 0.0003 M, concentration(5,10-Methylenetetrahydrofolate) 0.0015 M, concentration(NADP+) 0 to 0.0008 M
Homo sapiens: methylenetetrahydrofolate dehydrogenase (NAD+) (EC 1.5.1.15), MTHFD2 (P13995). Source: NAD-dependent methylenetetrahydrofolate dehydrogenase-methenyltetrahydrofolate cyclohydrolase is the mammalian homolog of the mitochondrial enzyme encoded by the yeast MIS1 gene (PMID 8218174).
  5,10-Methylenetetrahydrofolate + NADP+ => NADPH + 5,10-Methenyltetrahydrofolate; cofactor Mg2+; rate law Sequential ordered Bi Bi; recombinant; pH 7.3; Km(Mg2+) 0.00047 ± 2.7e-05 M, Km(NADP+) 0.000403 ± 1e-05 M
  NADP+ + 5,10-Methylenetetrahydrofolate => NADPH + 5,10-Methenyltetrahydrofolate; cofactor Phosphate; rate law Sequential ordered Bi Bi; recombinant; pH 7.3; concentration(Phosphate) 0.025 M, Km(NADP+) 0.00107 ± 0.00013 M
Leishmania major: methylenetetrahydrofolate dehydrogenase (NADP+) (EC 1.5.1.5).
  NADP+ + 5,10-Methylenetetrahydrofolate => NADPH + 5,10-Methenyltetrahydrofolate + H+; rate law Competitive inhibition; recombinant; pH 7.3, 27 °C; Ki(5,10-CO-THF) 1.05e-07 ± 2e-09 M, concentration(5,10-Methylenetetrahydrofolate) 1.25e-05 to 0.00025 M, concentration(5,10-CO-THF) 0 to 5e-06 M, concentration(NADP+) 0.001 M
Leishmania major: methylenetetrahydrofolate dehydrogenase (NADP+) (EC 1.5.1.5), Q4Q9F9. Source: Methylene tetrahydrofolate dehydrogenase/cyclohydrolase and the synthesis of 10-CHO-THF are essential in Leishmania major (PMID 19183277).
  NADP+ + 5,10-Methylenetetrahydrofolate => H+ + 5,10-Methenyltetrahydrofolate + NADPH; tissue promastigote; rate law Michaelis-Menten; recombinant; pH 7.3, 27 °C; concentration(NADP+) 0.001 M, kcat 14 ± 1 s^-1, Km(5,10-Methylenetetrahydrofolate) 0.00012 ± 1e-05 M, kcat/Km(5,10-Methylenetetrahydrofolate) 1.2e+05 M^-1 s^-1
  NADP+ + 5,10-Methylenetetrahydrofolate => 5,10-Methenyltetrahydrofolate + NADPH + H+; tissue promastigote; rate law Michaelis-Menten; recombinant; pH 7.3, 27 °C; concentration(5,10-Methylenetetrahydrofolate) 0.00025 M, kcat 10 ± 1 s^-1, kcat/Km(NADP+) 2.6e+05 M^-1 s^-1, Km(NADP+) 3.8e-05 ± 6e-06 M
Photobacterium phosphoreum: methylenetetrahydrofolate dehydrogenase (NADP+) (EC 1.5.1.5), folD (P51696). Source: Methylenetetrahydrofolate dehydrogenase-cyclohydrolase from Photobacterium phosphoreum shares properties with a mammalian mitochondrial homologue (PMID 8765228).
  NADP+ + 5,10-Methylenetetrahydrofolate => H+ + NADPH + 5,10-Methenyltetrahydrofolate; rate law Michaelis-Menten; recombinant; pH 7.3, 30 °C; kcat/Km(NADP+) 5.62e+05 M^-1 s^-1, kcat 113 ± 8 s^-1, Km(NADP+) 0.0002 ± 1e-05 M
  5,10-Methylenetetrahydrofolate + NADP+ => NADPH + H+ + 5,10-Methenyltetrahydrofolate; rate law Michaelis-Menten; recombinant; pH 7.3, 30 °C; concentration(NADP+) 0.0002 M, Km(5,10-Methylenetetrahydrofolate) 1.1e-05 ± 2e-06 M
Sus scrofa: methylenetetrahydrofolate dehydrogenase (NADP+) (EC 1.5.1.5). Source: Methylenetetrahydrofolate dehydrogenase - methenyltetrahydrofolate cyclohydrolase - formyltetrahydrofolate synthetase from porcine liver: evidence to support a common dehydrogenase-cyclohydrolase site (PMID 6607769).
  NADP+ + 5,10-Methylenetetrahydrofolate => 5,10-Methenyltetrahydrofolate + NADPH + H+; tissue liver; inhibited by 3-Aminopyridine adenine dinucleotide phosphate; rate law Competitive inhibition; pH 7.3, 30 °C; concentration(NADP+) 4e-05 to 0.0002 M, Ki(3-Aminopyridine adenine dinucleotide phosphate) 3e-06 M, concentration(3-Aminopyridine adenine dinucleotide phosphate) 0 to 6.1e-06 M
  5,10-Methylenetetrahydrofolate + NADP+ => NADPH + H+ + 5,10-Methenyltetrahydrofolate; tissue liver; inhibited by Diethyl pyrocarbonate; kinact 6.667 M^-1 s^-1, concentration(Diethyl pyrocarbonate) 0.00015 to 0.0006 M
  NADP+ + 5,10-Methylenetetrahydrofolate => NADPH + H+ + 5,10-Methenyltetrahydrofolate; tissue liver; concentration(NADP+) 0 to 0.000115 M, Kd(NADP+) 4e-06 M, concentration(Folate) 0 to 7e-05 M, Kd(Folate) 2.5e-05 M
Sus scrofa: methylenetetrahydrofolate dehydrogenase (NADP+) (EC 1.5.1.5). Source: Methylenetetrahydrofolate dehydrogenase-methenyltetrahydrofolate cyclohydrolase-formyltetrahydrofolate synthetase. A multifunctional protein from porcine liver (PMID 838698).
  5,10-Methylenetetrahydrofolate + NADP+ => NADPH + 5,10-Methenyltetrahydrofolate + H+; tissue liver; pH 7.3, 30 °C; Km(5,10-Methylenetetrahydrofolate) 2.2e-05 M, concentration(NADP+) 0 to 0.0002 M, kcat 1700 s^-1, Km(NADP+) 1.8e-05 M
  5,10-Methylenetetrahydrofolate + NADP+ => NADPH + 5,10-Methenyltetrahydrofolate + H+; tissue liver; rate law Competitive product inhibition; pH 7.3, 30 °C; concentration(NADP+) 0 to 0.0002 M, Ki(NADPH) 6.7e-05 M
  NADP+ + 5,10-Methylenetetrahydrofolate => NADPH + 5,10-Methenyltetrahydrofolate + H+; tissue liver; inhibited by NAD+; rate law Competitive inhibition; pH 7.3, 30 °C; concentration(NADP+) 0 to 0.0002 M, Ki(NAD+) 0.0024 M
  5,10-Methylenetetrahydrofolate + NADP+ => H+ + NADPH + 5,10-Methenyltetrahydrofolate; tissue liver; inhibited by Folate; rate law Competitive inhibition; pH 7.3, 30 °C; Ki(Folate) 0.00025 M, concentration(NADP+) 0.0002 M